Biosynthesis of carotenoid in Algoriphagus sp. KK10202C

Organism: Algoriphagus sp. KK10202C (NCBI taxon 356796)
Biosynthetic class: terpene
Locus: DQ286432.1
Annotation: completeness unknown, quality questionable.

Compounds
- carotenoid: C40H53NO14, 771.3466 Da; SMILES CC[C@]1(CCC2=C(C3=C(C(=C2[C@H]1O[C@H]4C[C@@H]([C@@H]([C@@H](O4)C)O[C@H]5C[C@@H]([C@@H]([C@@H](O5)C)O[C@H]6CC[C@@H]([C@@H](O6)C)O)O)N(C)C)O)C(=O)C7=C(C3=O)C(=CC=C7)O)O)O; database ids pubchem:156935

Genes, in cluster order
- ABB88947.1: ORF1. predicted role: regulatory
- crtI (ABB88948.1): CrtI. predicted role: biosynthetic, additional; domains DAO
- crtB (ABB88949.1): CrtB. predicted role: biosynthetic; domains phytoene_synt
- crtYcd (ABB88950.1): CrtYcd
- ispH (ABB88951.1): IspH
- crtW (ABB88952.1): CrtW
- ABB88953.1: hypothetical protein

References: PMID 16625353